Reaction: a 1,2-diacyl-3-O-[alpha-D-galactosyl-(1->6)-beta-D-galactosyl]-sn-glycerol (MNXM1888) + 1,2-Diacyl-sn-glycerol (MNXM738571) = 2 MGDG (MNXM741363)
Mass and charge balanced.

The same reaction in each source database:
- ModelSEED: 2 MGDG = 1,2-Diacyl-sn-glycerol + DGDG

Names: 3-beta-D-Galactosyl-1,2-diacylglycerol:mono-beta-D-galactosyldiacyl glycerol beta-D-galactosyltransferase; 3-beta-D-Galactosyl-1,2-diacylglycerol:mono-beta-D-galactosyldiacyl; R04472; glycerol beta-D-galactosyltransferase; galactolipid galactosyltransferase
EC numbers: 2.4.1.184 (galactolipid galactosyltransferase)
Source identifiers: ModelSEED rxn06702
MetaNetX MNXR135329
